Left side:
- dATP [dATP(4−)] (outside): CHEBI:61404; formula C10H12N5O12P3, charge -4; SMILES Nc1ncnc2c1ncn2[C@H]1C[C@H](O)[C@@H](COP(=O)([O-])OP(=O)([O-])OP(=O)([O-])[O-])O1
- ADP [ADP(3−)] (inside): CHEBI:456216; formula C10H12N5O10P2, charge -3; SMILES Nc1ncnc2c1ncn2[C@@H]1O[C@H](COP(=O)([O-])OP(=O)([O-])[O-])[C@@H](O)[C@H]1O
Right side:
- dATP [dATP(4−)] (inside): CHEBI:61404; formula C10H12N5O12P3, charge -4; SMILES Nc1ncnc2c1ncn2[C@H]1C[C@H](O)[C@@H](COP(=O)([O-])OP(=O)([O-])OP(=O)([O-])[O-])O1
- ADP [ADP(3−)] (outside): CHEBI:456216; formula C10H12N5O10P2, charge -3; SMILES Nc1ncnc2c1ncn2[C@@H]1O[C@H](COP(=O)([O-])OP(=O)([O-])[O-])[C@@H](O)[C@H]1O
Reaction SMILES (left to right): NC1=NC=NC2=C1N=CN2[C@H]1C[C@H](O)[C@@H](COP(=O)([O-])OP(=O)([O-])OP(=O)([O-])[O-])O1.NC1=NC=NC2=C1N=CN2[C@@H]1O[C@H](COP(=O)([O-])OP(=O)([O-])[O-])[C@@H](O)[C@H]1O>>NC1=NC=NC2=C1N=CN2[C@H]1C[C@H](O)[C@@H](COP(=O)([O-])OP(=O)([O-])OP(=O)([O-])[O-])O1.NC1=NC=NC2=C1N=CN2[C@@H]1O[C@H](COP(=O)([O-])OP(=O)([O-])[O-])[C@@H](O)[C@H]1O
Status: approved, transport across a membrane, chemically balanced.

Enzymes curated in Swiss-Prot (4 proteins, 4 organisms):
- Homo sapiens (Human): SLC25A31, ADP/ATP translocase 4 (Q9H0C2; physiological direction left-to-right and right-to-left; experimental; PMID:15670820)
- Bos taurus (Bovine): SLC25A31, ADP/ATP translocase 4 (Q2YDD9; physiological direction left-to-right and right-to-left; by similarity)
- Macaca fascicularis (Crab-eating macaque) (Cynomolgus monkey): SLC25A31, ADP/ATP translocase 4 (Q4R8M0; physiological direction left-to-right and right-to-left; by similarity)
- Mus musculus (Mouse): Slc25a31, ADP/ATP translocase 4 (Q3V132; physiological direction left-to-right and right-to-left; by similarity)

Literature: PMID:15670820

These participants make up RHEA:73699: dATP(out) + ADP(in) = dATP(in) + ADP(out)
